H(+)/K(+) ATPase subunit

Organism: Homo sapiens

Subunits
Potassium-transporting ATPase subunit beta (ATP4B, UniProt P51164)
Potassium-transporting ATPase alpha chain 1 (ATP4A, UniProt P20648), EC 3.6.3.10. Catalyzes the hydrolysis of ATP coupled with the exchange of H(+) and K(+) ions across the plasma membrane. Responsible for acid production in the stomach.

Reactions catalysed
Lansoprazole + Hydrogen Ion => Active Metabolite of Lansoprazole

Transport
Hydrogen Ion: Cytosol <= Extracellular Space; Potassium: Cytosol => Extracellular Space; transporter in Apical cell membrane
Adenosine triphosphate [Cytoplasm] + Water [Cytoplasm] + Hydrogen Ion [Cytoplasm] + Potassium [Extracellular Space] => Adenosine diphosphate [Cytoplasm] + Phosphate [Cytoplasm] + Hydrogen Ion [Extracellular Space] + Potassium [Cytoplasm]; enzyme in Cell Membrane